Pathway: IMP biosynthesis via de novo pathway
Organism: Prochlorococcus marinus (strain NATL2A)

Class: Purine metabolism

Sub-pathway: 5-amino-1-(5-phospho-D-ribosyl)imidazole-4-carboxamide from 5-amino-1-(5-phospho-D-ribosyl)imidazole-4-carboxylate
Step 1 of 2: Phosphoribosylaminoimidazole-succinocarboxamide synthase, gene purC (PMN2A_0910), UniProt Q46JC7, EC 6.3.2.6
  5-amino-1-(5-phospho-D-ribosyl)imidazole-4-carboxylate + L-aspartate + ATP = (2S)-2-[5-amino-1-(5-phospho-beta-D-ribosyl)imidazole-4-carboxamido]succinate + ADP + phosphate + 2 H(+) [RHEA:22628]
  Evidence for the pathway: by sequence model

Sub-pathway: 5-formamido-1-(5-phospho-D-ribosyl)imidazole-4-carboxamide from 5-amino-1-(5-phospho-D-ribosyl)imidazole-4-carboxamide (10-formyl THF route)
Step 1 of 1: Bifunctional purine biosynthesis protein PurH, gene purH (PMN2A_1632), UniProt Q46HA8, EC 2.1.2.3, 3.5.4.10
  (6R)-10-formyltetrahydrofolate + 5-amino-1-(5-phospho-beta-D-ribosyl)imidazole-4-carboxamide = 5-formamido-1-(5-phospho-D-ribosyl)imidazole-4-carboxamide + (6S)-5,6,7,8-tetrahydrofolate [RHEA:22192]
  IMP + H2O = 5-formamido-1-(5-phospho-D-ribosyl)imidazole-4-carboxamide [RHEA:18445]
  Evidence for the pathway: by sequence model

Sub-pathway: IMP from 5-formamido-1-(5-phospho-D-ribosyl)imidazole-4-carboxamide
Step 1 of 1: Bifunctional purine biosynthesis protein PurH, gene purH (PMN2A_1632), UniProt Q46HA8, EC 2.1.2.3, 3.5.4.10
  (6R)-10-formyltetrahydrofolate + 5-amino-1-(5-phospho-beta-D-ribosyl)imidazole-4-carboxamide = 5-formamido-1-(5-phospho-D-ribosyl)imidazole-4-carboxamide + (6S)-5,6,7,8-tetrahydrofolate [RHEA:22192]
  IMP + H2O = 5-formamido-1-(5-phospho-D-ribosyl)imidazole-4-carboxamide [RHEA:18445]
  Evidence for the pathway: by sequence model

Sub-pathway: N(2)-formyl-N(1)-(5-phospho-D-ribosyl)glycinamide from N(1)-(5-phospho-D-ribosyl)glycinamide (formate route)
Step 1 of 1: Formate-dependent phosphoribosylglycinamide formyltransferase, gene purT (PMN2A_0503), UniProt Q46KI4, EC 6.3.1.21
  N(1)-(5-phospho-beta-D-ribosyl)glycinamide + formate + ATP => N(2)-formyl-N(1)-(5-phospho-beta-D-ribosyl)glycinamide + ADP + phosphate + H(+) [RHEA:24829]
  Evidence for the pathway: by sequence model

Sub-pathway: 5-amino-1-(5-phospho-D-ribosyl)imidazole from N(2)-formyl-N(1)-(5-phospho-D-ribosyl)glycinamide
Step 1 of 2: Phosphoribosylformylglycinamidine synthase subunit PurL, gene purL (PMN2A_1330), UniProt Q46I59, EC 6.3.5.3
  N(2)-formyl-N(1)-(5-phospho-beta-D-ribosyl)glycinamide + L-glutamine + ATP + H2O = 2-formamido-N(1)-(5-O-phospho-beta-D-ribosyl)acetamidine + L-glutamate + ADP + phosphate + H(+) [RHEA:17129]
  Location: Cytoplasm
  Function: Part of the phosphoribosylformylglycinamidine synthase complex involved in the purines biosynthetic pathway. Catalyzes the ATP-dependent conversion of formylglycinamide ribonucleotide (FGAR) and glutamine to yield formylglycinamidine ribonucleotide (FGAM) and glutamate. The FGAM synthase complex is composed of three subunits. PurQ produces an ammonia molecule by converting glutamine to glutamate. PurL transfers the ammonia molecule to FGAR to form FGAM in an ATP-dependent manner. PurS interacts with PurQ and PurL and is thought to assist in the transfer of the ammonia molecule from PurQ to PurL.
  Evidence for the pathway: by sequence model
Step 1 of 2: Phosphoribosylformylglycinamidine synthase subunit PurQ, gene purQ (PMN2A_0187), UniProt Q46LE9, EC 6.3.5.3, 3.5.1.2
  N(2)-formyl-N(1)-(5-phospho-beta-D-ribosyl)glycinamide + L-glutamine + ATP + H2O = 2-formamido-N(1)-(5-O-phospho-beta-D-ribosyl)acetamidine + L-glutamate + ADP + phosphate + H(+) [RHEA:17129]
  L-glutamine + H2O = L-glutamate + NH4(+) [RHEA:15889]
  Location: Cytoplasm
  Function: Part of the phosphoribosylformylglycinamidine synthase complex involved in the purines biosynthetic pathway. Catalyzes the ATP-dependent conversion of formylglycinamide ribonucleotide (FGAR) and glutamine to yield formylglycinamidine ribonucleotide (FGAM) and glutamate. The FGAM synthase complex is composed of three subunits. PurQ produces an ammonia molecule by converting glutamine to glutamate. PurL transfers the ammonia molecule to FGAR to form FGAM in an ATP-dependent manner. PurS interacts with PurQ and PurL and is thought to assist in the transfer of the ammonia molecule from PurQ to PurL.
  Evidence for the pathway: by sequence model
Step 2 of 2: Phosphoribosylformylglycinamidine cyclo-ligase, gene purM (PMN2A_1164), UniProt Q46IM4, EC 6.3.3.1
  2-formamido-N(1)-(5-O-phospho-beta-D-ribosyl)acetamidine + ATP = 5-amino-1-(5-phospho-beta-D-ribosyl)imidazole + ADP + phosphate + H(+) [RHEA:23032]
  Location: Cytoplasm
  Evidence for the pathway: by sequence model
